Type: synthetic organic, approved drug

Targets:
M1 receptor [CHRM1] (antagonist, non-selective; pKi 9.8; human; PMID 19317446, 23435542)
M2 receptor [CHRM2] (antagonist, non-selective; pKi 9.8; human; PMID 19317446, 23435542)
M3 receptor [CHRM3] (antagonist, non-selective; pKi 10.2; human; PMID 19317446, 23435542)
M4 receptor [CHRM4] (antagonist, non-selective; pKi 10.3; human; PMID 23435542)
M5 receptor [CHRM5] (antagonist, non-selective; pKi 9.9; human; PMID 23435542)

Ligand: umeclidinium